PLOD1 (procollagen-lysine 1, 2-oxoglutarate 5-dioxygenase 1)
Signalling relations curated in SPIKE. Organism: Homo sapiens.

- Interacts with: H2AX (IP) [PMID 20000738]; MAP3K3 (Y2H) [PMID 14743216, 17145710]; PDIA3 (IP) [PMID 17170699]